Pathway: dimethylallyl diphosphate biosynthesis
Organism: Neisseria meningitidis serogroup C (strain 053442)

Class: Isoprenoid biosynthesis

Sub-pathway: dimethylallyl diphosphate from (2E)-4-hydroxy-3-methylbutenyl diphosphate
Step 1 of 1: 4-hydroxy-3-methylbut-2-enyl diphosphate reductase, gene ispH (NMCC_0391), UniProt A9M1J9, EC 1.17.7.4
  isopentenyl diphosphate + 2 oxidized [2Fe-2S]-[ferredoxin] + H2O = (2E)-4-hydroxy-3-methylbut-2-enyl diphosphate + 2 reduced [2Fe-2S]-[ferredoxin] + 2 H(+) [RHEA:24488]
  dimethylallyl diphosphate + 2 oxidized [2Fe-2S]-[ferredoxin] + H2O = (2E)-4-hydroxy-3-methylbut-2-enyl diphosphate + 2 reduced [2Fe-2S]-[ferredoxin] + 2 H(+) [RHEA:24825]
  Cofactors: [4Fe-4S] cluster
  Evidence for the pathway: by sequence model
